phosphinothricin tripeptide synthetase phsB
KEGG ortholog K12912
Symbol: phsB
EC: 6.2.1.67

## Reactions catalysed
N-Acetyldemethylphosphinothricin + 2 L-Alanine + 3 ATP + H2O <=> N-Acetyldemethylphosphinothricin tripeptide + 3 AMP + 3 Diphosphate (R08872)

## Pathways
Phosphonate and phosphinate metabolism (map00440)
Biosynthesis of secondary metabolites (map01110)

## Functional classification
KEGG Orthology (KO) > Brite Hierarchies > Protein families: metabolism > Polyketide biosynthesis proteins
Enzymes > 6. Ligases > 6.2  Forming carbon-sulfur bonds > 6.2.1  Acid-thiol ligases > 6.2.1.67  L-alanine---[L-alanyl-carrier protein] ligase
Polyketide biosynthesis proteins > Nonribosomal peptide synthetase (NRPS) > Linear NRPS > Bialaphos synthetase

## References
Lee JH et al. In vitro characterization of a heterologously expressed nonribosomal Peptide synthetase involved in phosphinothricin tripeptide biosynthesis. Biochemistry 48:5054-6 (2009) doi:10.1021/bi900164d
